# potassium channel subfamily V member 2
KEGG ortholog K04935
Symbol: KCNV2, KV8.2

[Genes in model organisms]
* Homo sapiens (human): KCNV2
